MTCH2
Type: protein
Organism: Homo sapiens
Identifier: Q9Y6C9
Protein name: Mitochondrial carrier homolog 2

Targets:
- MTCH2 up-regulates BID by binding. PMID 21295084
- MTCH2 up-regulates BID by relocalization. PMID 20436477